Text mining of the figure suggests these Homo sapiens genes: CA1, PTEN, ATM, AIR, ATR, LBR, BAD, MTOR, BAX, RBPJ, NEB

Caption: (A) Most senescence‐inducing triggers converge in the activation of the cell cycle inhibitor pathways p53/p21 and/or p16INK4a. These result in the inhibition of cyclin‐dependent kinase 1 (CDK1), CDK2, CDK4 and CDK6, which prevents the phosphorylation of the retinoblastoma protein (RB), leading to the suppression of S‐phase genes and an ensuing stable cell cycle arrest. DNA‐damaging triggers activate the DNA damage response (DDR) pathway resulting in the activation of p53 and p21. Ageing and epigenetic derepression of the Ink4a/ARF locus also lead to the activation of cell cycle inhibitors p16 and p21. ROS lead to the activation of the MAPK signalling pathway and its downstream effector p38. The aberrant expression of oncogenes or the loss of tumour suppressors leads to p53 activation through the Ras‐Raf‐MEK‐ERK or AKT signalling pathways, and TGFβ, and important factor of the SASP, leads to p15, p21 and p27 upregulation via SMAD signalling. Other triggers such as developmental cues and polyploidy activate the AKT, SMAD and/or Ras‐Raf‐MEK‐ERK pathway for p21 upregulation, while processes such as cell fusion signal through the DDR for p53 activation. In response to damage and different types of stress high levels of p53 with specific post‐translational modifications (such as acetylated K117 and E177) target DNMT3a, a suppressor of p21 and senescence, and trigger the apoptotic programme by upregulating PUMA and NOXA, which in turn activate the caspase cascade leading to cell death. (B) SASP implementation is orchestrated by the activation of the transcription factors NF‐κB and C/EBPβ through upstream signalling pathways. DNA‐damaging agents, ROS and OIS, generally activate the expression of SASP TFs via the AKT and/or the Ras‐Raf‐MEK‐ERK axis. In addition, DNA fragments are also known to trigger the activation of the cGAS/STING signalling, resulting in the activation of the IRF3 TF and subsequent transcription of Type 1 IFN. OIS‐derived SASP is dynamic and can also be orchestrated by NOTCH signalling, a process that restrains the inflammatory secretion by inhibiting C/EBPβ at initial stages, and allows the activation of SASP‐related super enhancers through NF‐κB later on. Accumulating increased levels of TFs reinforce the senescent phenotype through autocrine and paracrine signalling. SASP‐derived inflammatory chemokines such as IL‐6 and IL‐8 promote epigenetic modifications reinforcing the cell cycle arrest through the JAK/STAT cascade, while IL‐1α stimulates the activity of NF‐κB and C/EBPβ promoting a positive feedback loop on the secretion of other cytokines. Finally, senescence promotes survival networks by the regulation anti‐apoptotic pathways. This includes PI3K‐AKT signalling, which can inhibit pro‐apoptotic BAD and FOXO1/3, and phosphorylate caspase‐9; anti‐apoptotic FOXO4, that is present in senescent cells and interacts with p53; and NF‐κB, that may also promote survival responses by transcriptional induction of anti‐apoptotic proteins of the Bcl‐2 family. ATM/ATR, ataxia‐telangiectasia mutated and Rad3‐related homologue; IFN, interferon; OIS, oncogene‐induced senescence; ROS, reactive oxygen species; SASP, senescence‐associated secretory phenotype; TFs, transcription factors; TS, tumour suppressor.
Paper: Targeting senescent cells in translational medicine. Marta Paez‐Ribes, et al. EMBO Mol Med. 2019 Dec;11(12):e10234. PMC6895604, F2
Pathway figure: Targeting senescent cells in translational medicine
